Type: protein
Organism: Homo sapiens

Targets:
- [this protein] up-regulates the quantity of 1-phosphatidyl-1D-myo-inositol 4,5-bisphosphate(5-) (small molecule) by chemical modification. PMID 9367159
- [this protein] down-regulates the quantity of 1-phosphatidyl-1D-myo-inositol 5-phosphate(3-) (small molecule) by chemical modification. PMID 9367159

Regulator: PIP4K2A
Identifier: P48426
Protein name: Phosphatidylinositol 5-phosphate 4-kinase type-2 alpha